RHEA:79187: (2E,6Z,9Z,12Z,15Z,18Z,21Z)-tetracosaheptaenoyl-CoA + H2O = (3R)-hydroxy-(6Z,9Z,12Z,15Z,18Z,21Z)-tetracosahexaenoyl-CoA

Left side:
- (2E,6Z,9Z,12Z,15Z,18Z,21Z)-tetracosaheptaenoyl-CoA [(2E,6Z,9Z,12Z,15Z,18Z,21Z)-tetracosaheptaenoyl-CoA(4−)]: CHEBI:76360; formula C45H64N7O17P3S, charge -4; SMILES CC/C=C\C/C=C\C/C=C\C/C=C\C/C=C\C/C=C\CC/C=C/C(=O)SCCNC(=O)CCNC(=O)[C@H](O)C(C)(C)COP(=O)([O-])OP(=O)([O-])OC[C@H]1O[C@@H](n2cnc3c(N)ncnc32)[C@H](O)[C@@H]1OP(=O)([O-])[O-]
- H2O [water]: CHEBI:15377; formula H2O, charge 0; SMILES O
Right side:
- (3R)-hydroxy-(6Z,9Z,12Z,15Z,18Z,21Z)-tetracosahexaenoyl-CoA [(3R,6Z,9Z,12Z,15Z,18Z,21Z)-3-hydroxytetracosahexaenoyl-CoA(4−)]: CHEBI:229700; formula C45H66N7O18P3S, charge -4; SMILES CC/C=C\C/C=C\C/C=C\C/C=C\C/C=C\C/C=C\CC[C@@H](O)CC(=O)SCCNC(=O)CCNC(=O)[C@H](O)C(C)(C)COP(=O)([O-])OP(=O)([O-])OC[C@H]1O[C@@H](n2cnc3c(N)ncnc32)[C@H](O)[C@@H]1OP(=O)([O-])[O-]
Reaction SMILES (left to right): CC/C=C\C/C=C\C/C=C\C/C=C\C/C=C\C/C=C\CC/C=C/C(=O)SCCNC(=O)CCNC(=O)[C@H](O)C(C)(C)COP(=O)([O-])OP(=O)([O-])OC[C@H]1O[C@@H](N2C=NC3=C2N=CN=C3N)[C@H](O)[C@@H]1OP(=O)([O-])[O-].[H]O[H]>>CC/C=C\C/C=C\C/C=C\C/C=C\C/C=C\C/C=C\CC[C@@H](O)CC(=O)SCCNC(=O)CCNC(=O)[C@H](O)C(C)(C)COP(=O)([O-])OP(=O)([O-])OC[C@H]1O[C@@H](N2C=NC3=C2N=CN=C3N)[C@H](O)[C@@H]1OP(=O)([O-])[O-]
Status: approved, chemically balanced.
Gene Ontology function: GO:0102158 very-long-chain (3R)-3-hydroxyacyl-CoA dehydratase activity
Specific form of: a very-long-chain (3R)-3-hydroxyacyl-CoA = a very-long-chain (2E)-enoyl-CoA + H2O (RHEA:45812)

Enzymes curated in Swiss-Prot (3 proteins, 3 organisms):
- Homo sapiens (Human): HSD17B4, Peroxisomal multifunctional enzyme type 2 (P51659; physiological direction left-to-right; curator inference; PMID:11734571)
- Mus musculus (Mouse): Hsd17b4, Peroxisomal multifunctional enzyme type 2 (P51660; physiological direction left-to-right; by similarity)
- Rattus norvegicus (Rat): Hsd17b4, Peroxisomal multifunctional enzyme type 2 (P97852; physiological direction left-to-right; by similarity)

Literature: PMID:10903473, PMID:35951481
